naringenin glycoside biosynthesis

Organisms with evidence: Citrus maxima
Source: MetaCyc

Steps:
1. UDP-α-D-glucose + (2S)-naringenin => UDP + prunin + H+ (EC 2.4.1.185; RXN-5381)
   enzyme: UDP-glucose:naringenin 7-O-β-D-glucosyltransferase, gene not recorded (protein flavanone 7-O-glucosyltransferase); inhibited by UDP
   enzyme: UDP-glucose:naringenin 7-O-β-D-glucosyltransferase, gene not recorded (protein flavanone 7-O-glucosyltransferase)
2. UDP-β-L-rhamnose + prunin => H+ + UDP + naringin (EC 2.4.1.236; RXN-5002)
   enzyme: UDP-L-rhamnose: naringenin 7-O-β-D-glucoside-2''-O-β-L-rhamnosyltransferase, gene not recorded (protein 1,2 rhamnosyltransferase); inhibited by UDP
   enzyme: UDP-L-rhamnose: naringenin 7-O-beta-D-glucoside-2''-O-beta-L-rhamnosyltransferase [Citrus maxima], encoded by C12RT1
3. UDP-β-L-rhamnose + prunin => H+ + narirutin + UDP (EC 2.4.1.-; RXN-7732)
   enzyme: UDP-L-rhamnose:naringenin 7-O-glucoside 22''-O-alpha-L-rhamnosyltransferase, gene not recorded (protein flavanone 7-O-glucoside-6"-O-rhamnosyltransferase)
   follows step 1

Genes (1): C12RT1

Identifier: PWY-5094
Pathway class: Flavanone Biosynthesis
Linked pathways: (2S)-naringenin -> flavonoid biosynthesis
Expected taxonomic range: Gunneridae
Expected taxonomic range: Rutaceae
